Gene cluster studied by experiment.
Organism: Cellulophaga lytica DSM 7489
Genome: NC_015167.1, 1997203-2029289
Loci: CELLY_RS08985-CELLY_RS09080 (celly_1791-celly_1810)
Evidence: enzyme activity assay, recombinant protein expression, NMR, HPLC, clone and expression
PMID: 38442258

Genes in order:

CELLY_RS08985, 1-1623 (-): sulfatase
CELLY_RS08990, 1778-3373 (+): transcription factor, GerE
CELLY_RS08995, 3470-5206 (-): RagB/SusD family nutrient uptake outer membrane protein
CELLY_RS09000, 5224-8391 (-): transporter, TC 1.B.14.6.1
CELLY_RS09005, 8803-10287 (-): sulfatase
CELLY_RS09010, 10299-11951 (-): sulfatase
CELLY_RS09015, 12244-12702 (+): (2Fe-2S)-binding protein
CELLY_RS09020, 12704-14884 (+): xanthine dehydrogenase family protein molybdopterin-binding subunit
CELLY_RS09025, 14962-17067 (-): CAZyme, GH127
CELLY_RS09030, 17087-18541 (-): sulfatase
CELLY_RS09035, 18694-19014 (-): hypothetical protein
CELLY_RS09040, 19032-22262 (-): CAZyme, GH2
CELLY_RS09045, 22289-24346 (-): CAZyme, GH129
CELLY_RS09050, 24370-25014 (-): bifunctional 4-hydroxy-2-oxoglutarate aldolase/2-dehydro-3-deoxy-phosphogluconate aldolase
CELLY_RS09055, 24992-25951 (-): 2-dehydro-3-deoxygalactonokinase
CELLY_RS09060, 25952-27400 (-): aldehyde dehydrogenase family protein
CELLY_RS09065, 27375-28541 (-): mandelate racemase/muconate lactonizing enzyme family protein
CELLY_RS09070, 28623-29633 (-): transporter, TC 2.A.7.6.1
CELLY_RS09075, 29798-31102 (-): transporter, TC 2.A.8.1.6
CELLY_RS09080, 31200-32087 (-): transcription factor, HTH_AraC,HTH_AraC,HTH_AraC,DBD-SUPERFAMILY + 0036286,DBD-SUPERFAMILY + 0035607,DBD-SUPERFAMILY + 0035607

Name of this entry: carrageenan degradation locus of Cellulophaga lytica DSM 7489 (PUL0734).